Caption: Proposed Asparagine metabolic pathway in P. odorifer under salt stress (Legend:- PEP: Phosphoenol pyruvate, OAA: Oxaloacetate, αKG: α-keto glutarate, Asp: Aspartate, Glu: Glutamate, Gln: Glutamine, Asn: Asparagine, Ala: Alanine, P5C: 1-Pyrroline-5-carboxylate, PEPC: Phosphoenolpyruvate carboxylase, PK: Pyruvate kinase, AspAT: Aspartate amino transferase, GDH: Glutamate dehydrogenase, GOGAT: Glutamate synthase, GS: Glutamine synthetase, AlaAT: Alanine amino transferase, P5CDH: P5C dehydrogenase, AG: Asparaginase, AS: Asparagine synthetase).
Paper: Integrative omics analysis in Pandanus odorifer (Forssk.) Kuntze reveals the role of Asparagine synthetase in salinity tolerance. Deo Rashmi, et al. Sci Rep. 2019;9:932. PMC6353967, Figure 3
Pathway figure: Proposed Asparagine metabolic pathway in P
